EC 1.6.5.4, monodehydroascorbate reductase (NADH) (SABIO-RK enzyme)
Other names: NADH:monodehydroascorbate oxidoreductase; NADH:semidehydroascorbic acid oxidoreductase; MDHA; semidehydroascorbate reductase; AFR; AFR-reductase; ascorbic free radical reductase; ascorbate free radical reductase; SOR; MDAsA reductase (NADPH); SDA reductase; NADH:ascorbate radical oxidoreductase; NADH-semidehydroascorbate oxidoreductase; ascorbate free-radical reductase; NADH:AFR oxidoreductase; monodehydroascorbate reductase (NADH2)
Class: Oxidoreductases > Acting on NADH or NADPH > With a quinone or similar compound as acceptor

Reactions measured:
- NAD+ + 2 L-Ascorbate <-> NADH + H+ + 2 Monodehydroascorbate
- NADH + H+ + 2,4,6-Trinitrotoluene <-> NAD+ + Reduced 2,4,6-trinitrotoluene
- NADH + H+ + 1-Chloro-2,4-dinitrobenzene <-> NAD+ + Reduced 2,4,6-trinitrotoluene